MYOC: pathway-derived functional interactions
Reactome functional interaction network. Organism: Homo sapiens.

- MYOC is acted on by [expression control] USF1, USF2.